Peptidoglycan biosynthesis in Acinetobacter baumannii (strain ACICU)

Class: Cell wall biogenesis

Member: D-alanine--D-alanine ligase, gene ddl (ACICU_03532), UniProt B2I1J3, EC 6.3.2.4
  2 D-alanine + ATP = D-alanyl-D-alanine + ADP + phosphate + H(+) [RHEA:11224]
  Cofactors: Mg(2+), Mn(2+)
  Location: Cytoplasm
  Evidence for the pathway: by sequence model
Member: Phospho-N-acetylmuramoyl-pentapeptide-transferase, gene mraY (ACICU_03398), UniProt B2I0K2, EC 2.7.8.13
  UDP-N-acetyl-alpha-D-muramoyl-L-alanyl-gamma-D-glutamyl-meso-2,6-diaminopimeloyl-D-alanyl-D-alanine + di-trans,octa-cis-undecaprenyl phosphate = di-trans,octa-cis-undecaprenyl diphospho-N-acetyl-alpha-D-muramoyl-L-alanyl-D-glutamyl-meso-2,6-diaminopimeloyl-D-alanyl-D-alanine + UMP [RHEA:28386]
  Cofactors: Mg(2+)
  Location: Cell inner membrane; Multi-pass membrane protein
  Evidence for the pathway: by sequence model
Member: Biosynthetic peptidoglycan transglycosylase, gene mtgA (ACICU_00950), UniProt B2HVP6, EC 2.4.99.28
  [GlcNAc-(1->4)-Mur2Ac(oyl-L-Ala-gamma-D-Glu-L-Lys-D-Ala-D-Ala)](n)-di-trans,octa-cis-undecaprenyl diphosphate + beta-D-GlcNAc-(1->4)-Mur2Ac(oyl-L-Ala-gamma-D-Glu-L-Lys-D-Ala-D-Ala)-di-trans,octa-cis-undecaprenyl diphosphate = [GlcNAc-(1->4)-Mur2Ac(oyl-L-Ala-gamma-D-Glu-L-Lys-D-Ala-D-Ala)](n+1)-di-trans,octa-cis-undecaprenyl diphosphate + di-trans,octa-cis-undecaprenyl diphosphate + H(+) [RHEA:23708]
  Location: Cell inner membrane; Single-pass membrane protein
  Function: Peptidoglycan polymerase that catalyzes glycan chain elongation from lipid-linked precursors.
  Evidence for the pathway: by sequence model
Member: UDP-N-acetylmuramate--L-alanine ligase, gene murC (ACICU_03533), UniProt B2I1J4, EC 6.3.2.8
  UDP-N-acetyl-alpha-D-muramate + L-alanine + ATP = UDP-N-acetyl-alpha-D-muramoyl-L-alanine + ADP + phosphate + H(+) [RHEA:23372]
  Location: Cytoplasm
  Evidence for the pathway: by sequence model
Member: UDP-N-acetylmuramoylalanine--D-glutamate ligase, gene murD (ACICU_00268), UniProt B2I1V6, EC 6.3.2.9
  UDP-N-acetyl-alpha-D-muramoyl-L-alanine + D-glutamate + ATP = UDP-N-acetyl-alpha-D-muramoyl-L-alanyl-D-glutamate + ADP + phosphate + H(+) [RHEA:16429]
  Location: Cytoplasm
  Evidence for the pathway: by sequence model
Member: UDP-N-acetylglucosamine--N-acetylmuramyl-(pentapeptide) pyrophosphoryl-undecaprenol N-acetylglucosamine transferase, gene murG (ACICU_03534), UniProt B2I1J5, EC 2.4.1.227
  di-trans,octa-cis-undecaprenyl diphospho-N-acetyl-alpha-D-muramoyl-L-alanyl-D-glutamyl-meso-2,6-diaminopimeloyl-D-alanyl-D-alanine + UDP-N-acetyl-alpha-D-glucosamine = di-trans,octa-cis-undecaprenyl diphospho-[N-acetyl-alpha-D-glucosaminyl-(1->4)]-N-acetyl-alpha-D-muramoyl-L-alanyl-D-glutamyl-meso-2,6-diaminopimeloyl-D-alanyl-D-alanine + UDP + H(+) [RHEA:31227]
  Location: Cell inner membrane; Peripheral membrane protein; Cytoplasmic side
  Function: Cell wall formation. Catalyzes the transfer of a GlcNAc subunit on undecaprenyl-pyrophosphoryl-MurNAc-pentapeptide (lipid intermediate I) to form undecaprenyl-pyrophosphoryl-MurNAc-(pentapeptide)GlcNAc (lipid intermediate II).
  Evidence for the pathway: by sequence model
